Reaction: FKBP38_RhebGTP <-> FKBP38 + RhebGTP (SABIO-RK)

Homo sapiens: enzyme, FKBP8 (Q14318), FKBP8 (Q14318), RHEB (Q15382), RHEB (Q15382). Source: Quantification of the effect of amino acids on an integrated mTOR and insulin signaling pathway (PMID 19756306).
  FKBP38_RhebGTP => RhebGTP + FKBP38